Organism: Homo sapiens

Regulation collected from pathway and interaction resources:
LRRK1 (Leucine-rich repeat serine/threonine-protein kinase 1) activates [this gene product] [PhosphoSite, REACH, RLIMS-P, SIGNOR, Sparser, iPTMnet; PMID 26192437, 27600824, 28326224, 33280275, 33399854]
PCNT (Pericentrin) activates [this gene product] [HINT, SIGNOR, Wang; PMID 26297806, 26496610, 35709258, 18042621]
CEP68 (Centrosomal protein of 68 kDa) activates [this gene product] [HINT, IntAct, SIGNOR; PMID 25503564, 35709258]
CEP72 (Centrosomal protein of 72 kDa) activates [this gene product] [SIGNOR, Wang; PMID 26297806]
PLK1 (Serine/threonine-protein kinase PLK1) acts on [this gene product] [REACH, Sparser, Wang; PMID 29282278]
SPAG5 (Sperm-associated antigen 5) activates [this gene product] [SIGNOR; PMID 26297806]
STK36 (Serine/threonine-protein kinase 36) acts on [this gene product] [HPRD, PhosphoPoint, SPIKE; PMID 12421765]
Signalling regulators without a cited paper, each acts on [this gene product]: CDK5 [PhosphoPoint]
YY1 (Transcriptional repressor protein YY1) induces transcription of [this gene product] [DoRothEA-A, ENCODE-proximal, HOCOMOCO, ORegAnno, DoRothEA confidence A; PMID 22951020]
Phosphorylation at Thr102 by LRRK1 [PhosphoSite, Sparser; PMID 33280275]
Phosphorylation at Ser140 by LRRK1 [PhosphoSite, REACH, RLIMS-P, SIGNOR, Sparser; PMID 26192437, 27600824, 28326224, 33280275, 33399854]
Binding partners, no direction known: ABCA2 [HPRD, SPIKE; PMID 12421765, 17145710]; AKAP9 [HINT, Wang; PMID 26297806, 35709258]; CEP43 [HINT, Wang; PMID 26496610, 35709258]; CEP57 [HINT, Wang; PMID 33961781, 35709258]; CRMP1 [HPRD, SPIKE; PMID 16169070]; DYNLL1 [HINT, Wang; PMID 26496610, 33961781, 35271311, 35709258]; EEF1G [HPRD, SPIKE; PMID 16169070]; ERG28 [HPRD, SPIKE; PMID 16169070]; HAP1 [HPRD, SPIKE; PMID 16169070, 16713569]; KAT5 [HPRD, SPIKE; PMID 16169070]; LUC7L2 [HPRD, SPIKE; PMID 16169070]; MAGEH1 [HPRD, SPIKE; PMID 16169070]; MAPRE1 [HINT, Lit-BM-17, Wang; PMID 26496610, 35271311, 35709258, 21988832]; NEFL [HPRD, SPIKE; PMID 16169070]; PCM1 [HINT, Wang; PMID 26297806, 35709258]; PRKACA [HINT, Wang; PMID 32707033, 35271311, 35709258]; PRKAR2B [HINT, Wang; PMID 26496610, 33961781, 35709258]; PTN [HPRD, SPIKE; PMID 16169070, 16713569]; SENP2 [HPRD, SPIKE; PMID 16169070]; TBC1D4 [HPRD, SPIKE; PMID 12421765, 17145710]; ZPR1 [HPRD, SPIKE; PMID 16169070]

Intercellular roles and location: intracellular

Target: CDK5RAP2
Identifier: Q96SN8
Protein name: CDK5 regulatory subunit-associated protein 2